phenylglyoxylate dehydrogenase (acylating)
EC 1.2.1.58
Class: Oxidoreductases > Acting on the aldehyde or oxo group of donors > With NAD+ or NADP+ as acceptor
Systematic name: phenylglyoxylate:NAD+ oxidoreductase

Reaction:
- phenylglyoxylate + NAD+ + CoA = benzoyl-S-CoA + CO2 + NADH

Reactions in KEGG:
- alpha-Oxo-benzeneacetic acid + CoA + NAD+ <=> Benzoyl-CoA + CO2 + NADH + H+ (R02450)

Substrates:
- phenylglyoxylate; NAD+; CoA

Products:
- benzoyl-S-CoA; CO2; NADH

Pathways:
- Phenylalanine metabolism (map00360)
- Metabolic pathways (map01100)

Comment:
- Requires thiamine diphosphate as cofactor. The enzyme from the denitrifying bacterium Azoarcus evansii is specific for phenylglyoxylate. 2-Oxoisovalerate is oxidized at 15% of the rate for phenylglyoxylate. Also reduces viologen dyes. Contains iron-sulfur centres and FAD.

Orthologs:
- phenylglyoxylate dehydrogenase alpha subunit (padG, K18355)
- phenylglyoxylate dehydrogenase epsilon subunit (padH, K18359)
- phenylglyoxylate dehydrogenase delta subunit (padF, K18358)
- phenylglyoxylate dehydrogenase gamma subunit (padE, K18357)
- phenylglyoxylate dehydrogenase beta subunit (padI, K18356)

History:
- EC 1.2.1.58 created 1999

References:
- Hirsch W et al. Phenylglyoxylate:NAD+ oxidoreductase (CoA benzoylating), a new enzyme of anaerobic phenylalanine metabolism in the denitrifying bacterium Azoarcus evansii. Eur J Biochem 251:907-15 (1998) PMID:9490067
